39S mitochondrial large ribosomal subunit
Organism: Mus musculus
Complex Portal accession: CPX-5302
Also called: mt-LSU; mitoribosome large subunit

Component of the ribosome, the site of protein biosynthesis resulting from translation of messenger RNA (mRNA). Responsible for the catalytic activity of the ribosome, the peptidyltransferase activity required to catalyze peptide bond formation. The mitochondrial ribosome (mitoribosome) is responsible for the synthesis of mitochondrial genome-encoded proteins, including at least some of the essential transmembrane subunits of the mitochondrial respiratory chain. All proteins synthesized by mouse mitoribosomes are hydrophobic, integral membrane proteins and some require prosthetic groups for folding and functioning. The mitoribosomes are tethered to the mitochondrial inner membrane and translation products are cotranslationally integrated into the membrane. The inner membrane protein Mrpl45 aligns the mitochondrial peptide exit tunnel with the membrane insertion machinery and supports the transfer of the mitochondrial nascent peptides towards the membrane.

Properties: The mitoribosome has a sedimentation coefficient of 55S and consists of a large 39S (LSU) and small 28S subunit (SSU)(CPX-5301). These subunits contain a 16S rRNA and 12S rRNA respectively, and no 5S rRNA. They differ from cytoplasmic and bacterial ribosomes in having a high protein to RNA ratio: approx. 80 proteins, of which 36 are specific to mitochondria. Unlike their cytoplasmic counterparts, mouse mitoribosomes are permanently tethered to the mitochondrial inner membrane through the LSU. A distinct lateral protuberance called the stalk is located on the large ribosomal subuniit and plays a central role in the ribosome-mediated stimulation of translation factor-dependent GTP hydrolysis.

Gene Ontology: mitochondrial large ribosomal subunit (GO:0005762); mitochondrial inner membrane (GO:0005743); peptidyltransferase activity (GO:0000048); translation regulator activity (GO:0045182); mitochondrial translation (GO:0032543)

Components:
UniProt EBI-25416769
Mrpl23 (Large ribosomal subunit protein uL23m, UniProt O35972)
Mrpl10 (Large ribosomal subunit protein uL10m, UniProt Q3TBW2)
Mrpl22 (Large ribosomal subunit protein uL22m, UniProt Q8BU88)
Mrpl48 (Large ribosomal subunit protein mL48, UniProt Q8JZS9)
Mrpl38 (Large ribosomal subunit protein mL38, UniProt Q8K2M0)
Mrpl47 (Large ribosomal subunit protein uL29m, UniProt Q8K2Y7)
Mrpl58 (Large ribosomal subunit protein mL62, UniProt Q8R035)
Mrpl50 (Large ribosomal subunit protein mL50, UniProt Q8VDT9)
Mrpl37 (Large ribosomal subunit protein mL37, UniProt Q921S7)
Mrps18a (Large ribosomal subunit protein mL66, UniProt Q99N85)
Mrpl43 (Large ribosomal subunit protein mL43, UniProt Q99N89)
Mrpl36 (Large ribosomal subunit protein bL36m, UniProt Q99N90)
Mrpl34 (Large ribosomal subunit protein bL34m, UniProt Q99N91)
Mrpl27 (Large ribosomal subunit protein bL27m, UniProt Q99N92)
Mrpl16 (Large ribosomal subunit protein uL16m, UniProt Q99N93)
Mrpl9 (Large ribosomal subunit protein bL9m, UniProt Q99N94)
Mrpl3 (Large ribosomal subunit protein uL3m, UniProt Q99N95)
Mrpl1 (Large ribosomal subunit protein uL1m, UniProt Q99N96)
Mrpl15 (Large ribosomal subunit protein uL15m, UniProt Q9CPR5)
Mrpl42 (Large ribosomal subunit protein mL42, UniProt Q9CPV3)
Mrpl54 (Large ribosomal subunit protein mL54, UniProt Q9CPW3)
Mrpl51 (Large ribosomal subunit protein mL51, UniProt Q9CPY1)
Mrpl24 (Large ribosomal subunit protein uL24m, UniProt Q9CQ06)
Mrpl49 (Large ribosomal subunit protein mL49, UniProt Q9CQ40)
Mrpl11 (Large ribosomal subunit protein uL11m, UniProt Q9CQF0)
Mrpl57 (Large ribosomal subunit protein mL63, UniProt Q9CQF8)
Mrpl20 (Large ribosomal subunit protein bL20m, UniProt Q9CQL4)
Mrpl18 (Large ribosomal subunit protein uL18m, UniProt Q9CQL5)
Mrpl35 (Large ribosomal subunit protein bL35m, UniProt Q9CQL6)
Mrpl41 (Large ribosomal subunit protein mL41, UniProt Q9CQN7)
Mrpl33 (Large ribosomal subunit protein bL33m, UniProt Q9CQP0)
Gadd45gip1 (Large ribosomal subunit protein mL64, UniProt Q9CR59)
Mrpl44 (Large ribosomal subunit protein mL44, UniProt Q9CY73)
Mrpl55 (Large ribosomal subunit protein mL55, UniProt Q9CZ83)
Mrps30 (Large ribosomal subunit protein mL65, UniProt Q9D0G0)
Mrpl45 (Large ribosomal subunit protein mL45, UniProt Q9D0Q7)
Mrpl52 (Large ribosomal subunit protein mL52, UniProt Q9D0Y8)
Mrpl28 (Large ribosomal subunit protein bL28m, UniProt Q9D1B9)
Mrpl53 (Large ribosomal subunit protein mL53, UniProt Q9D1H8)
Mrpl14 (Large ribosomal subunit protein uL14m, UniProt Q9D1I6)
Mrpl21 (Large ribosomal subunit protein bL21m, UniProt Q9D1N9)
Mrpl13 (Large ribosomal subunit protein uL13m, UniProt Q9D1P0)
Mrpl19 (Large ribosomal subunit protein bL19m, UniProt Q9D338)
Mrpl2 (Large ribosomal subunit protein uL2m, UniProt Q9D773)
Mrpl30 (Large ribosomal subunit protein uL30m, UniProt Q9D7N6)
Mrpl17 (Large ribosomal subunit protein bL17m, UniProt Q9D8P4)
Mrpl12 (Large ribosomal subunit protein bL12m, UniProt Q9DB15)
Mrpl32 (Large ribosomal subunit protein bL32m, UniProt Q9DCI9)
Mrpl4 (Large ribosomal subunit protein uL4m, UniProt Q9DCU6)
Mrpl46 (Large ribosomal subunit protein mL46, UniProt Q9EQI8)
Mrpl39 (Large ribosomal subunit protein mL39, UniProt Q9JKF7)
Mrpl40 (Large ribosomal subunit protein mL40, UniProt Q9Z2Q5)
RNA URS000058010A_10090

Evidence: biological system reconstruction evidence based on inference from background scientific knowledge used in manual assertion (ECO:0005547)
References: PMID 26789594, PMID 27023846, PMID 25838379